# VPS9 domain containing
Organism: Homo sapiens
Source: HGNC, mainclass

Members (10):
- ALS2, ALS2CL, ANKRD27, GAPVD1, RABGEF1, RIN1, RIN2, RIN3, RINL, VPS9D1